Curated chemical-gene interactions, Comparative Toxicogenomics Database
Organism: Homo sapiens

Interactions in context:
- [Particulate Matter results in increased abundance of the compound] which results in decreased methylation of NOS2 promoter (PMID 26372312)
- [[Particulate Matter results in increased abundance of the compound] which results in decreased methylation of NOS2 promoter] which results in increased abundance of Nitric Oxide (PMID 26372312)

Effects on cell and tissue processes:
- AGO2 gene SNP affects the reaction [the compound affects DNA methylation on cytosine within a CG sequence], in Blood (PMID 29106301)
- the compound affects DNA methylation on cytosine within a CG sequence, in Blood (PMID 29106301)

Compound: Ammonium Compounds (MeSH D064751)
